Disease: HNSCC
Species: Homo sapiens
Database: PhosphoSitePlus disease-associated sites

Proteins with increased modification (2):
- PDHA1 (pyruvate dehydrogenase E1 subunit alpha 1): S232-p increased (worse clinical outcome); PMID 27498883
- RB1 (RB transcriptional corepressor 1): T356-p increased; PMID 26265441
